microcystin YR
Homo sapiens, Comparative Toxicogenomics Database, MeSH C065685

Effects on cell and tissue processes:
- [microcystin YR results in increased positive regulation of reactive oxygen species biosynthetic process] which results in increased abundance of Reactive Oxygen Species, in Neutrophils, Cells, Cultured (PMID 18405933)
